# SAH_riboswitch regulon

Organism: Burkholderia cepacia AMMD
Source: RegPrecise 3
Regulator type: RNA regulatory element
Size: 3 genes in 1 operons
Method: comparative genomics reconstruction; positions are relative to the first gene's start codon

Regulated operons:
Operon ahcY-PF04020-metF
  Element: TTTCCGAGGAGCGTT... at -149 (score 47)
  ahcY (Bamb_0186): Adenosylhomocysteinase (EC 3.3.1.1)
  PF04020 (Bamb_0187): Predicted membrane protein
  metF (Bamb_0188): 5,10-methylenetetrahydrofolate reductase (EC 1.5.1.20)

Biological process: Methionine metabolism
Effector: S-adenosylhomocysteine
Regulator family: RF01057
Regulog: SAH_riboswitch - Burkholderia
